Caption: Endogenous metabolic fluxes of high efficiency involved in PHB synthesis are shown in black bold lines. Fine-tuned ectoine biosynthesis pathway for enhanced production is shown in green bold lines. Genes doeA and ectD putatively encoding ectoine hydrolase and ectoine hydroxylase, respectively, are deleted to reduce ectoine degradation. phaA, 3-ketothiolase; phaB, NADPH (or NADH)-dependent acetoacetyl-CoA reductase; phaC, PHA synthase; ectA, l-2,4-diaminobutyrate acetyltransferase; ectB, l-2,4-diaminobutyrate transaminase; ectC, ectoine synthase; asd and lysC encoding l-aspartate-semialdehyde-dehydrogenase and aspartokinase, respectively, are cloned from Corynebacterium glutamicum.
Paper: Rational flux-tuning of Halomonas bluephagenesis for co-production of bioplastic PHB and ectoine. Hong Ma, et al. Nat Commun. 2020;11:3313. PMC7334215, F1
Pathway figure: Rational flux-tuning of Halomonas bluephagenesis for co-production of bioplastic PHB and ectoine
